A KEGG ortholog group

Pathways
  Protein processing in endoplasmic reticulum (map04141)

The ortholog described above: endoplasmic reticulum lectin 1
KEGG ortholog K14008
Symbol: ERLEC1, XTP3B

Genes in model organisms
  Homo sapiens (human): ERLEC1
  Mus musculus (house mouse): Erlec1
  Drosophila melanogaster (fruit fly): CG6766
  Caenorhabditis elegans (nematode): Y105E8A.2
  Rattus norvegicus (rat): Erlec1
  Danio rerio (zebrafish): erlec1

References
  Hosokawa N et al. Human XTP3-B forms an endoplasmic reticulum quality control scaffold with the HRD1-SEL1L ubiquitin ligase complex and BiP. J Biol Chem 283:20914-24 (2008) doi:10.1074/jbc.M709336200
